NanR regulon
Streptococcus dysgalactiae subsp. equisimilis GGS_124, RegPrecise 3

Biological process: Sialic acid utilization
Effector: N-acetylneuraminic acid
Regulator family: RpiR
Regulator locus tag: SDEG_1951
Regulog: NanR - Streptococcaceae
Regulator type: Transcription factor
Regulation mode: repressor
Size: 8 genes in 1 operons
Method: comparative genomics reconstruction; positions are relative to the first gene's start codon

Regulated operons:
- nanE-nanU-nanV-nanW-yjgK-SDEG_1954-nanA-nanK. Site: AATGAAAGTAGTTTCTAA at -113 (score 5.9). Genes: nanE (SDEG_1959): N-acetylmannosamine-6-phosphate 2-epimerase (EC 5.1.3.9); nanU (SDEG_1958): Predicted N-acetylneuraminate ABC transporter, substrat-binding protein; nanV (SDEG_1957): Predicted N-acetylneuraminate ABC transporter, permease protein 1; nanW (SDEG_1956): Predicted N-acetylneuraminate ABC transporter, permease protein 2; yjgK (SDEG_1955): Conserved hypothetical protein; SDEG_1954: Predicted membrane protein; nanA (SDEG_1953): N-acetylneuraminate lyase (EC 4.1.3.3); nanK (SDEG_1952): N-acetylmannosamine kinase (EC 2.7.1.60).
